MetaCyc pathway: N-cyclopropylmelamine degradation

3 reactions in ModelSEED biochemistry, ordered through shared intermediates.

1. rxn04779 | R06970 | H2O + H+ + Cyromazine => NH3 + N-Cyclopropylammeline | EC 3.5.4.-
2. rxn04780 | R06971 | H2O + H+ + N-Cyclopropylammeline => NH3 + N-Cyclopropylammelide | EC 3.5.4.-
3. rxn04781 | R06972 | H2O + H+ + N-Cyclopropylammelide <=> Cyanuric acid + Cyclopropylamine | EC 3.5.4.-

Classes: s-Triazine Degredation; Aromatic Compound Degradation; Degradation/Utilization/Assimilation